Compound: 1,1,2,2-Tetrachloroethane
KEGG compound C19534
Also called: Tetrachloroethane

[Properties]
* Formula: C2H2Cl4
* Exact mass: 165.8911
* Mol weight: 167.84

[Cross-references]
* CAS: 79-34-5
* PubChem: 124490206
